RutR regulon
Citrobacter koseri ATCC BAA-895, RegPrecise 3

Biological process: Pyrimidine utilization
Effector: Uracil
Regulator family: TetR
Regulator locus tag: CKO_02045
Regulog: RutR - Enterobacteriales
Regulator type: Transcription factor
Regulation mode: repressor
Size: 2 genes in 1 operons
Method: comparative genomics reconstruction; positions are relative to the first gene's start codon

Regulated operons:
Operon carA-carB
  Site: TTTTGACCAAATGGTCCACT at -268 (score 6.4)
  carA (CKO_03351): Carbamoyl-phosphate synthase small chain (EC 6.3.5.5)
  carB (CKO_03350): Carbamoyl-phosphate synthase large chain (EC 6.3.5.5)
